Representation of proteins and protein complexes involved in the “Autophagy – animal” KEGG pathway
Autophagy and Alzheimer’s Disease: From Molecular Mechanisms to Therapeutic Implications. Md. Sahab Uddin, et al. Front Aging Neurosci. 2018;10:04. PMC5797541, F1

Representation of proteins and protein complexes involved in the “Autophagy – animal” KEGG pathway. This figure was taken from the KEGG database (http://www.genome.jp/kegg-bin/show_pathway?ko04140) and modified. Blue boxes mark the proteins that are associated with AD. Orange boxes mark additional proteins that are not originally included in the pathway. These genes are associated with both AD and autophagy, and are discussed in the present review. Red, blue, and violet lines mark partners with which the additional proteins interact (red color means activation, blue color means inhibition, and violet color means unspecified or complex (e.g., both inhibitory and stimulatory effect) according to STRING database). The interactions data were extracted from the STRING database (http://string-db.org). To assure that the presented data is reliable, we have included only interactions that showed at least medium STRING confidence score and were either identified in an experiment or are annotated in manually curated databases. Additionally, we have added interaction between GFAP and LAMP, which was not included in STRING database but was found by manual literature search. Permission to use KEGG figure was granted.

Text mining of the figure suggests these Homo sapiens genes: PTEN, PPIA, TSC2, HIF1A, TSC1, PIR, ATG3, CTSD, CTSL, CTSB, MAPT
Text mining of the figure suggests these Mus musculus genes: Pten, Ppia, ras, tor, Tsc2, Hif1a, Tsc1, st, Pir, Atg3, fm, Ctsd, Ctsl, Ctsb, Mapt
